RufB, Aminopeptidase (MITE MITE0000280; genpept XCX13201.1)

RufB is a serine aminopeptidase that cleaves the nitrated BytA pentapeptide

Reaction 1: hydrolysis. Cleavage of BytA to afford 3-NO2-Tyr
  CSCC[C@H](N)C(=O)N[C@@H](CCCNC(=N)N)C(=O)N[C@@H](Cc1ccc(O)c([N+](=O)[O-])c1)C(=O)N[C@@H](CC(C)C)C(=O)N[C@@H](Cc1c[nH]cn1)C(=O)O => N[C@@H](Cc1ccc(O)c([N+](=O)[O-])c1)C(=O)O (Cleavage of BytA to afford 3-NO2-Tyr)
  reaction SMARTS: [#7:1](-[*])\[#6@:2](-[#6:11](-[#7]-[*])=[#8:12])-[#6:3]-[#6:4]1:[#6:10]:[#6:9](-[#7;+:14](-[#8;-:16])=[#8:15]):[#6:7](-[#8:8]):[#6:6]:[#6:5]:1>>[#7:1]\[#6@:2](-[#6:11](-[#8])=[#8:12])-[#6:3]-[#6:4]1:[#6:10]:[#6:9](-[#7;+:14](-[#8;-:16])=[#8:15]):[#6:7](-[#8:8]):[#6:6]:[#6:5]:1
  evidence: Inference from genomic data and chemical structure, In vitro assay, Knock-out studies; doi:10.1016/j.chempr.2025.102438

References: doi:10.1016/j.chempr.2025.102438